Unknown-Quinones (cpd29617) in ModelSEED biochemistry

Consumed in:
- 2 e- + Unknown-Quinones <=> Unknown-Quinols (rxn30987)
- DL-Glyceryl 1-phosphate + Unknown-Quinones <=> Glycerone-phosphate + Unknown-Quinols (rxn30988)